Protein-protein interaction network
Endocervical Trophoblast for Interrogating the Fetal Genome and Assessing Pregnancy Health at Five Weeks. Leena Kadam, et al. Eur J Med Genet. ;62(8):103690-103690. PMC6652202, Fig 4

Among the potential regulatory networks identified by Ingenuity pathway analysis of the genes differentially expressed between fetal and maternal cells (p<0.05), the top protein-protein interaction network is shown. It contains key regulatory genes involved in invasion and migration (blue circles), differentiation (red circles) and proliferation (purple circles). Green symbols indicate downregulated genes, and red symbols indicate upregulated genes.

Text mining of the figure suggests these Homo sapiens genes: PTEN, ACTB, TARBP2
